Organism: Clostridiaceae
Source: RegPrecise 3
Regulator type: RNA regulatory element
Genomes: Clostridium beijerincki NCIMB 8052 (9 genes); Clostridium perfringens ATCC 13124 (2 genes); Clostridium tetani E88 (7 genes); Clostridium acetobutylicum ATCC 824 (9 genes); Clostridium difficile 630 (11 genes); Clostridium sp. OhILAs (7 genes); Clostridium phytofermentans ISDg (1 genes); Clostridium novyi NT (6 genes); Clostridium cellulolyticum H10 (1 genes); Clostridium scindens ATCC 35704 (1 genes); Clostridium bolteae ATCC BAA-613 (1 genes); Clostridium botulinum A str. ATCC 3502 (11 genes); Clostridium leptum DSM 753 (1 genes); Clostridium kluyveri DSM 555 (42 genes); Clostridium bartlettii DSM 16795 (6 genes); Clostridium butyricum 5521 (7 genes); Clostridium nexile DSM 1787 (1 genes); Clostridium hiranonis DSM 13275 (7 genes); Clostridium sp. L2-50 (1 genes)

Regulated gene orthologs, most conserved first:
- metK (S-adenosylmethionine synthetase (EC 2.5.1.6)): 19 of 19 genomes (Cbei_0428, CPF_2435, CTC00321, CAC2856, CD0130, Clos_2531, null, NT01CX_0516, Ccel_0087, CLOSCI_00966, CLOBOL_06841, CBO0168, CLOLEP_01532, CKL_3674, CLOBAR_00743, CBY_1316, CLONEX_00524, CLOHIR_00024, CLOL250_01292)
- metY (O-acetylhomoserine sulfhydrylase (EC 2.5.1.49) / O-succinylhomoserine sulfhydrylase (EC 2.5.1.48)): 9 of 19 genomes (Cbei_0766, CTC01153, CAC2783, CD1825, NT01CX_1210, CBO1876, CKL_0975, CLOBAR_02816, CBY_4078)
- metN (Methionine ABC transporter ATP-binding protein): 9 of 19 genomes (Cbei_0636, CTC01355, CAC0984, CD1489, NT01CX_0186, CBO1084, CKL_0665, CLOBAR_00998, CLOHIR_00307)
- metP (Methionine ABC transporter permease protein): 9 of 19 genomes (Cbei_0637, CTC01353, CAC0985, CD1490, NT01CX_0185, CBO1085, CKL_0666, CLOBAR_00997, CLOHIR_00308)
- metQ (Methionine ABC transporter substrate-binding protein): 9 of 19 genomes (Cbei_0638, CTC01352, CAC0986, CD1491, NT01CX_0184, CBO1086, CKL_2913, CLOBAR_00996, CLOHIR_00309)
- metH (5-methyltetrahydrofolate--homocysteine methyltransferase (EC 2.1.1.13)): 7 of 19 genomes (Cbei_1402, CAC0578, CD3596, Clos_0080, CBO1623, CBY_0039, CLOHIR_02205)
- msd (Methionine synthase activation domain (EC 2.1.1.13)): 6 of 19 genomes (Cbei_1401, CD3597, Clos_0079, CBO1622, CBY_0038, CLOHIR_02204)
- metA (Homoserine O-succinyltransferase (EC 2.3.1.46)): 6 of 19 genomes (CTC01152, CAC1825, CD1826, NT01CX_1211, CBO1874, CKL_1631)
- metT (Methionine transporter MetT): 3 of 19 genomes (CPF_2617, CTC02520, CBO3402)
- hom (Homoserine dehydrogenase (EC 1.1.1.3)): 3 of 19 genomes (CD1166, Clos_2186, CBO1875)
- metI (Cystathionine gamma-synthase (EC 2.5.1.48)): 2 of 19 genomes (Cbei_0239, CAC0390)
- metC (Cystathionine beta-lyase (EC 4.4.1.8)): 2 of 19 genomes (Cbei_0240, CAC0391)
- metQ2 (Methionine ABC transporter substrate-binding protein): 2 of 19 genomes (CD1653, CLOBAR_01632)
- rhc (S-ribosylhomocysteine lyase (EC 4.4.1.21) / Autoinducer-2 production protein LuxS): 2 of 19 genomes (CD3598, CLOHIR_02203)
- metF (5,10-methylenetetrahydrofolate reductase (EC 1.5.1.20)): 2 of 19 genomes (Clos_0078, CBO1621)
- COG2606 (YbaK family protein): 2 of 19 genomes (Clos_2185, CKL_3334)
- metQ4 (Methionine ABC transporter substrate-binding protein): 1 of 19 genomes (Clos_0544)
- metN3 (Methionine ABC transporter ATP-binding protein): 1 of 19 genomes (CKL_0822)
- metP3 (Methionine ABC transporter permease protein): 1 of 19 genomes (CKL_0823)
- metQ3 (Methionine ABC transporter substrate-binding protein): 1 of 19 genomes (CKL_0824)
- nifD (Nitrogenase (molybdenum-iron) alpha chain (EC 1.18.6.1)): 1 of 19 genomes (CKL_2781)
- nifB (Nitrogenase FeMo-cofactor synthesis FeS core scaffold and assembly protein NifB): 1 of 19 genomes (CKL_1036)
- tauC (ABC-type nitrate/sulfonate/bicarbonate transport system, permease component): 1 of 19 genomes (CKL_1037)
- tauA (Alkanesulfonates-binding protein): 1 of 19 genomes (CKL_1038)
- tauB (Taurine transport ATP-binding protein TauB): 1 of 19 genomes (CKL_1039)
- tauC1 (ABC-type nitrate/sulfonate/bicarbonate transport system, permease component): 1 of 19 genomes (CKL_1040)
- nifK (Nitrogenase molybdenum-iron protein beta chain (EC 1.18.6.1)): 1 of 19 genomes (CKL_1044)
- nifH (Nitrogenase (molybdenum-iron) reductase and maturation protein NifH): 1 of 19 genomes (CKL_1033)
- sbpA (Sulfate-binding protein Sbp): 1 of 19 genomes (CKL_1803)
- cysT (Sulfate transport system permease protein CysT): 1 of 19 genomes (CKL_1802)
- cysW (Sulfate transport system permease protein CysW): 1 of 19 genomes (CKL_1801)
- cysA (Sulfate/thiosulfate import ATP-binding protein cysA (EC 3.6.3.25)): 1 of 19 genomes (CKL_1800)
- cysC (Adenylylsulfate kinase (EC 2.7.1.25)): 1 of 19 genomes (CKL_1799)
- aprA (Adenylylsulfate reductase alpha-subunit (EC 1.8.99.2)): 1 of 19 genomes (CKL_1798)
- CKL_1797 (Adenylylsulfate reductase beta-subunit (EC 1.8.99.2)): 1 of 19 genomes (CKL_1797)
- cysH (Sulfate adenylyltransferase subunit 2 (EC 2.7.7.4)): 1 of 19 genomes (CKL_1796)
- cysN (Sulfate adenylyltransferase subunit 1 (EC 2.7.7.4) / Adenylylsulfate kinase (EC 2.7.1.25)): 1 of 19 genomes (CKL_1795)
- cysK (Cysteine synthase (EC 2.5.1.47)): 1 of 19 genomes (CKL_0526)
- CD2172 (Amino acid ABC transporter, ATP-binding protein): 1 of 19 genomes (CKL_3054)
- tlpB (Methyl-accepting chemotaxis protein tlpB): 1 of 19 genomes (CKL_1794)
- metQ5 (Methionine ABC transporter, substrate-binding component): 1 of 19 genomes (CBY_2058)
- metN5 (Methionine ABC transporter, ATP-binding component): 1 of 19 genomes (CBY_2057)
- metP5 (Methionine ABC transporter, permease component): 1 of 19 genomes (CBY_2056)

Regulog: SAM - Clostridiaceae
Biological process: Methionine biosynthesis
Effector: S-adenosylmethionine
Regulator family: RF00162
